conserved hypothetical protein (PA1938)

Organism: Pseudomonas aeruginosa PAO1
Location: Unknown
General function: DNA integration
Specific function: nucleic acid binding